Text mining of the figure suggests these Homo sapiens genes: BUB1, CDC20, C2, CLN3, SIK1, MAL, CDR2, APC, ORC1, ORC2, ORC3, SM2, MCC, CIB4, NET1

Caption: The yeast cell cycle pathway from the KEGG database. Source: http://www.kegg.jp/kegg-bin/highlight_pathway?scale=1.0&map=map04111&keyword=cell%20cycle.
Paper: Variable Selection and Joint Estimation of Mean and Covariance Models with an Application to eQTL Data. JungJun Lee, et al. Comput Math Methods Med. 2018;2018:4626307. PMC6036858, F1
Pathway figure: Yeast cell cycle pathway from the KEGG database
